Category: Microcalcification
Organism: Homo sapiens
Source: DisGeNet, disease

Members (40):
- AHSG, ALPL, BGLAP, C6, CASP3, CCL2, COL18A1, COL1A1, CTC1, DMD, EPO, FCGR1A, FGF23, GALNT3, IL18, IL1B, ITGB1, ITGB2, JAK2, KL, LCN2, LSP1, LY86, MMP2, MMP9, NOTCH1, PDGFB, PDGFRB, POMC, PTPN6, PYCARD, RIPK3, SLC20A2, SLC22A6, SPN, SPP1, TGFB1, TIMP1, TIMP2, XPR1